miR-322-5p
Homo sapiens, miRTarBase

Content: experimentally tested microRNA to target interactions; genes are those of the organism named

Repressed targets with strong evidence (1):
- WEE1 (WEE1 G2 checkpoint kinase): Luciferase reporter assay, Western blotting, qRT-PCR, Immunohistochemistry (IHC), Flow cytometry (site GCTGCA); PMID 35957539
